Curated chemical-gene interactions, Comparative Toxicogenomics Database
Organism: Neocaridina davidi

The compound binds to protein:
- ECR (PMID 31549662)

Compound: Methoxychlor (MeSH D008731)
